Ortholog: Ras-related protein Rab-43
KEGG ortholog K07930
Symbol: RAB43

## Functional classification
KEGG Orthology (KO) > Brite Hierarchies > Protein families: signaling and cellular processes > Exosome
KEGG Orthology (KO) > Brite Hierarchies > Protein families: signaling and cellular processes > GTP-binding proteins
Exosome > Exosomal proteins > Exosomal proteins of colorectal cancer cells
GTP-binding proteins > Small (monomeric) G-proteins > Rab Family > Rab19/30/43 [OT]

## Genes in model organisms
Homo sapiens (human): RAB43
Mus musculus (house mouse): Rab43
Drosophila melanogaster (fruit fly): Rab19
Caenorhabditis elegans (nematode): rab-19
Rattus norvegicus (rat): Rab43
Danio rerio (zebrafish): rab43

## References
Dejgaard SY et al. Rab18 and Rab43 have key roles in ER-Golgi trafficking. J Cell Sci 121:2768-81 (2008) doi:10.1242/jcs.021808
